Possible Homo sapiens genes, matched automatically to the figure's text: FLT3LG, SMURF2, CD6, SKIL, TGFA, SPSB1, SMAD7, BMPR2, SPRY1, SMURF1, MAP2, MAP2K1, HEY1, ITGA5, CDKN1A, CDKN3, JAG1, DSE, BCOR, MCM7, RBPJ, JAG2, MLLT3, IDO1

Caption: Network pathways analysis of molecules identified in T-cells that are involved in LFA-1/ICAM-1 signaling. Each network is displayed as nodes that represent genes, and edges represent the interactions between genes. The path designer mode was used to generate final network images. Molecules shaded in green indicate a 2-fold or greater decrease in abundance, molecules shaded in red correspond to a 2-fold or greater increase in T-cells following LFA-1/ICAM-1 interactions, and the color intensity corresponds to the degree of abundance. Molecules in white are those identified through the Ingenuity Pathway Knowledgebase. The shapes denote the molecular class of the gene products. A solid line indicates a direct molecular interaction, and a dashed line indicates an indirect molecular interaction.
Paper: Leukocyte Function-associated Antigen-1/Intercellular Adhesion Molecule-1 Interaction Induces a Novel Genetic Signature Resulting in T-cells Refractory to Transforming Growth Factor-β Signaling. Navin K. Verma, et al. J Biol Chem. 2012 Aug 3;287(32):27204-27216. PMC3411062, F1
Pathway figure: Network pathways analysis of molecules identified in T-cells that are involved in LFA-1/ICAM-1 signaling
